P2RY13 (purinergic receptor P2Y, G-protein coupled, 13)
Signalling relations curated in SPIKE. Organism: Homo sapiens.

- Member of: Rhodopsin-delta (family)